clsA, cardiolipin synthase 1 (Escherichia coli K-12)
====================================================

Lipid-related gene in the LIPID MAPS Proteome Database (LMP007662). Gene ID 945821. UniProt P0A6H8.

Synonyms: ECK1243; JW1241; cls; nov; yciJ
Summary: Overexpression causes filamentous biofilm formation. [More information is available at EcoGene: EG11608].
Biophysicochemical Properties: pH dependence: Optimum pH is 7.0. {ECO:0000269 PubMed:1663113};
Catalytic Activity: 2 Phosphatidylglycerol = diphosphatidylglycerol + glycerol. {ECO:0000255 HAMAP- Rule:MF_00190, ECO:0000269 PubMed:1663113, ECO:0000269 PubMed:19341704}.
Disruption Phenotype: Mutants have increased sensitivity to novobiocin. Triple deletion of clsA, clsB and clsC results in a complete lack of cardiolipin, regardless of growth phase or growth conditions. {ECO:0000269 PubMed:19341704, ECO:0000269 PubMed:7665497}.
Function: Catalyzes the reversible phosphatidyl group transfer from one phosphatidylglycerol molecule to another to form cardiolipin (CL) (diphosphatidylglycerol) and glycerol. {ECO:0000255 HAMAP-Rule:MF_00190, ECO:0000269 PubMed:1663113, ECO:0000269 PubMed:19341704}.
Ptm: Seems to be post-translationally processed from a 53-55 kDa form to a 45-46 kDa form (PubMed:7665497 and PubMed:19341704).
Similarity: Belongs to the phospholipase D family. Cardiolipin synthase subfamily. ClsA sub-subfamily. {ECO:0000255 HAMAP- Rule:MF_00190}.
Similarity: Contains 2 PLD phosphodiesterase domains. {ECO:0000255 HAMAP-Rule:MF_00190}.
Subcellular Location: Cell inner membrane {ECO:0000255 HAMAP- Rule:MF_00190, ECO:0000269 PubMed:15919996, ECO:0000269 PubMed:1663113, ECO:0000269 PubMed:22988102}; Multi- pass membrane protein {ECO:0000255 HAMAP-Rule:MF_00190, ECO:0000269 PubMed:15919996, ECO:0000269 PubMed:1663113, ECO:0000269 PubMed:22988102}.
KEGG pathways: Glycerophospholipid metabolism; Metabolic pathways
BioCyc pathways: cardiolipin biosynthesis I; phospholipid biosynthesis I
GO function: cardiolipin synthase activity (IDA)
GO process: cardiolipin biosynthetic process (IMP)
GO component: integral component of membrane (IEA); membrane (IDA); plasma membrane (IEA)
Domains: CLS_N; Cardiolipin_synthase; Phospholipase D/Transphosphatidylase